Gluconeogenesis in Haloquadratum walsbyi (strain DSM 16790 / HBSQ001)

Class: Carbohydrate biosynthesis

Member: Fructose-1,6-bisphosphatase class 1, gene fbp (HQ_1881A), UniProt Q18J03, EC 3.1.3.11
  beta-D-fructose 1,6-bisphosphate + H2O = beta-D-fructose 6-phosphate + phosphate [RHEA:11064]
  Cofactors: Mg(2+)
  Location: Cytoplasm
  Evidence for the pathway: by sequence model
Member: Probable glucose-6-phosphate isomerase, gene pgi (HQ_3101A), UniProt Q18FQ4, EC 5.3.1.9
  alpha-D-glucose 6-phosphate = beta-D-fructose 6-phosphate [RHEA:11816]
  Location: Cytoplasm
  Evidence for the pathway: by sequence model
